2',3'-cyclic AMP(1-) (Homo sapiens): relations recorded in HumanCyc
Pathway Commons derived these pairs by rule from the database's reactions. Any PMIDs belong to those reactions, and may not test the pair.

2',3'-cyclic AMP(1-) is used to produce adenosine 2'-phosphate(2-); hydron.